NOP2: innate immunity interactions
Curated in InnateDB. Organism: Homo sapiens.

- EEB physically associates with NOP2 (physical association). anti bait coimmunoprecipitation, epithelial cell, prostate gland, PMID 24457600
- RNF2 (RING1B) physically associates with NOP2 (physical association). anti bait coimmunoprecipitation, epithelial cell, prostate gland, PMID 24457600